MNXR132379: reaction in the MetaNetX namespace

Reaction: GDP + alpha-1,3-fucosylated neutral biantennary N-glycan = GDP-L-fucose + neutral biantennary N-glycan
Not balanced or not checked.
Compounds:
- GDP (MNXM1103285; chebi:58189), C10H12N5O11P2, charge -3, SMILES NC1=NC2=C(N=CN2[C@@H]2O[C@H](COP(=O)([O-])OP(=O)([O-])[O-])[C@@H](O)[C@H]2O)C(=O)N1
- alpha-1,3-fucosylated neutral biantennary N-glycan (MNXM166931; sabiorkM:29497)
- GDP-L-fucose (MNXM1364175; chebi:17009), C16H25N5O15P2, charge 0, SMILES C[C@@H]1OC(OP(=O)(O)OP(=O)(O)OC[C@H]2O[C@@H](N3C=NC4=C3N=C(N)NC4=O)[C@H](O)[C@@H]2O)[C@@H](O)[C@H](O)[C@@H]1O
- neutral biantennary N-glycan (MNXM168690; sabiorkM:29498)
EC numbers: 2.4.1

The same reaction in each source database:
- SABIO-RK 13837: GDP-L-fucose + neutral biantennary N-glycan = GDP + alpha-1,3-fucosylated neutral biantennary N-glycan
